# JCHAIN
Organism: Homo sapiens
Identifier: P01591
Protein name: Immunoglobulin J chain

Regulation collected from pathway and interaction resources:
1. SPI1 (Transcription factor PU.1) acts on JCHAIN [SPIKE; PMID 8406004]
2. SPI1 (Transcription factor PU.1) induces transcription of JCHAIN [DoRothEA-A, ExTRI, NTNU.Curated, PAZAR, RegNetwork, TFactS, TRED, TRRUST, DoRothEA confidence A; PMID 19467243, 7609733, 8406004]
3. MEF2A (Myocyte-specific enhancer factor 2A) induces transcription of JCHAIN [ExTRI, NTNU.Curated; PMID 19467243, 9748293]
4. MEF2C (Myocyte-specific enhancer factor 2C) induces transcription of JCHAIN [ExTRI, Pavlidis2021, ReMap, DoRothEA confidence D; PMID 9748293]
5. Binding partners, no direction known: IGHM [HINT, HPRD, SPIKE; PMID 32029689, 33513362, 36274064, 36949194, 37095205, 37156765, 37828011, 1472500, 16713569]

Intercellular roles and location: ecm, extracellular, secreted